HTH-type transcriptional regulator GalS (galS, b2151, UniProt P25748)

Organism: Escherichia coli K-12 MG1655
General function: transcription, DNA-templated
Specific function: Repressor of the mgl operon. Binds galactose and D-fucose as inducers. GalS binds to an operator DNA sequence within its own coding sequence (corresponding to residues 15 to 20).

Gene Ontology:
Function: DNA binding; regulation of transcription, DNA-templated; sequence-specific DNA binding transcription factor activity; transcription, DNA-templated